histidylglycine
Rattus norvegicus, Comparative Toxicogenomics Database, MeSH C061516

Effects on cell and tissue processes:
- [[Selenium deficiency co-treated with T-2 Toxin] affects peptide metabolic process] which results in decreased abundance of histidylglycine, in Heart (PMID 38796086)
